Regulated operon: gspA
Species: Bacillus subtilis 168
Database: DBTBS 4.1

Genes
Genes Synonyms Direction Genome position Function COG ID
gspA ywaG - 3944560..3945420 COG1442M

Operon evidence: Northern blotting (0.95 kb transcript)
Reference: Glaser P, et al. (1990), Antelmann H, et al. (1995), Horsburgh MJ, et al. (2001)

Promoters

Binding factor Regulation Location Absolute position Binding seq.(cis-element) Experimental evidence
SigB Promoter -37:+2 3945444..3945482 ACGTGTTTATTTTTTTGAAAAAGGGTATGTAACTTGTAC Antelmann H, et al. (1995): PE HB DB NB
Petersohn A, et al. (1999): HB

Terminator

Terminator sequence Absolute position Position from stop codon Free energy [kcal/mol] Downstream of
AAAAACGCTTTTGAGATGATCAAAAGCGTTTTTTGTTTGTCTC
     >>>>>>>>>     <<<<<<<<<
3944523..3944545
15..37
-14.1
gspA
